Homomeric and Heteromeric A7 Nicotinic Acetylcholine Receptors in Health and Some Central Nervous System Diseases
Homomeric and Heteromeric α7 Nicotinic Acetylcholine Receptors in Health and Some Central Nervous System Diseases. Virginia Borroni, et al. Membranes (Basel). 2021 Sep;11(9):664. PMC8465519, F2

Possible mechanism of α7 nAChR modulation of dendritic spine morphology and its alteration in Alzheimer disease. The vertical flow diagram on the left shows the pathological cascade, in which β-amyloid oligomers activate α7 nAChR and the calcineurin–cofilin pathway. The increase in intracellular calcium concentration reinforces calcineurin activation. Activated calcineurin dephosphorylates cofilin, which, in turn, depolymerizes actin filaments, leading to spine shrinkage and dysmorphism. Diffusion of cofilin to neighboring spines acts like a chain reaction, spreading the shrinkage along the dendrite. The flow diagram on the right illustrates the protective action of nicotine, which activates α7 nAChRs leading to intracellular calcium increases that activate CAMKII, which, in turn, leads to phosphorylated cofilin (p-cofilin), stabilizing actin filaments. The polymerization and stabilization of actin filaments is associated with spine enlargement.
